MARK subfamily
Class: enzyme

Members:
- microtubule affinity regulating kinase 1: MARK1 (microtubule affinity regulating kinase 1)
- microtubule affinity regulating kinase 2: MARK2 (microtubule affinity regulating kinase 2)
- microtubule affinity regulating kinase 3: MARK3 (microtubule affinity regulating kinase 3)
- microtubule affinity regulating kinase 4: MARK4 (microtubule affinity regulating kinase 4)